LATS1 (LATS, large tumor suppressor, homolog 1 (Drosophila))
Signalling relations curated in SPIKE. Organism: Homo sapiens.

Upstream: ATM regulates (effect not stated) LATS1 by phosphorylation [Matsuoka 2007, PMID 17525332]
Upstream: STK3 activates (+) LATS1 by phosphorylation [Chan 2005, PMID 15688006]
Downstream: LATS1 activates (+) YAP1 by physical interaction [Hao 2008, PMID 18158288]
Interacts with: CDK1 (Y2H) [PMID 17145710]; LIMK1 (Y2H) [PMID 15220930, 17145710]; FOXL2 [PMID 20407010]; ZYX (IP) [PMID 16713569]; RAC1 (Y2H) [PMID 20936779]